Relations of Homo sapiens RPS12P23 in Comparative Toxicogenomics Database, through Pathway Commons

RPS12P23 is affected by Zinc deficiency [PMID 22171008]; chloropicrin [PMID 26352163].